Aplyronine A
KEGG compound C16878

Properties
* Formula: C59H101N3O14
* Exact mass: 1075.7284
* Mol weight: 1076.44

Cross-references
* CAS: 151923-84-1
* PubChem: 135626070
* KNApSAcK: C00027876
* PDB-CCD: AP8[PDBj]
